Organism: Homo sapiens
Source: miRTarBase
Content: experimentally tested microRNA to target interactions; genes are those of the organism named

Weak evidence from HITS-CLIP, PMID 19536157 (10):
- FMNL2 (formin like 2)
- KIF6 (kinesin family member 6)
- KLHL24 (kelch like family member 24)
- MAML1 (mastermind like transcriptional coactivator 1)
- MGAT5B (alpha-1,6-mannosylglycoprotein 6-beta-N-acetylglucosaminyltransferase B)
- NR4A2 (nuclear receptor subfamily 4 group A member 2)
- NUDT3 (nudix hydrolase 3)
- PPIP5K2 (diphosphoinositol pentakisphosphate kinase 2)
- STK25 (serine/threonine kinase 25)
- ZBTB39 (zinc finger and BTB domain containing 39)

Weak evidence from HITS-CLIP, PMID 23313552 (5):
- CREB3L2 (cAMP responsive element binding protein 3 like 2)
- TMPPE (transmembrane protein with metallophosphoesterase domain)
- RUNX1 (RUNX family transcription factor 1)
- ACVR1 (activin A receptor type 1)
- KLHL30 (kelch like family member 30)

Weak evidence from HITS-CLIP, PMID 23706177 (2):
GLP2R, RS1

Weak evidence from HITS-CLIP, PMID 23824327 (34):
DSEL, SLC25A34, FHDC1, WRN, MICA, IRS1, C1QTNF6, SCML2, POLR2J3, ESS2, PGM2L1, UPK3BL1, PACS2, RFTN2, QTMAN, RLIM, SGTB, WDR55, NUP43, MYH9, SLC38A7, ERN1, FEM1B, ZNF582, TNRC6B,
ZKSCAN3, COX7B, C6, PHF7, EMC2, DSE, PLCXD2, ARL4C, RNF8

Weak evidence from PAR-CLIP, HITS-CLIP, PMID 21572407 (1):
SOWAHC

Weak evidence from PAR-CLIP, PMID 20371350 (15):
YOD1, SETD1B, IGF1R, CDADC1, RAMAC, HIC2, MTMR3, GNG12, YWHAH, MAP1B, ZNF680, FZR1, TMEM254, TGFBR3, ZDHHC18

Weak evidence from PAR-CLIP, PMID 21572407 (25):
DUSP3 ACVR2B RSL1D1 SALL1 SUN2 PURB ARIH1 DMPK LCOR ZNF202 PNISR RACGAP1 CDK6 YRDC AMOT TNPO1 LRIF1 GNAT1 DNAJC10 RAF1 HCFC2 FGFRL1 ASH1L NUCKS1 ACTR2

Weak evidence from PAR-CLIP, PMID 22012620 (8):
ADCY7, ATF3, B3GAT2, BAK1, EFNA5, MBOAT2, PLXNA4, PPP1R10

Weak evidence from PAR-CLIP, PMID 22100165 (4):
- NFATC2 (nuclear factor of activated T cells 2)
- PRLR (prolactin receptor)
- ZNF736 (zinc finger protein 736)
- ERP44 (endoplasmic reticulum protein 44)

Weak evidence from PAR-CLIP, PMID 22291592 (3):
ARHGEF28, TRMU, ID2

Weak evidence from PAR-CLIP, PMID 23446348 (18):
CDK1, CTSB, DEK, DHX33, FGF2, GPCPD1, KIF23, PLEKHA1, PPIG, PPIL1, RCC1, RHOQ, RIMS3, SH3GLB1, SLC2A3, TRIM35, USP42, YTHDC1

Weak evidence from PAR-CLIP, PMID 23592263 (15):
ADO, CREBRF, PEG10, UBE2Q1, DYRK3, NECAP1, TM9SF3, AP1G1, SPATA13, TM4SF1, PDP2, CILK1, SERAC1, WEE1, CELF1

Weak evidence from PAR-CLIP, PMID 24398324 (8):
- TRIM37 (tripartite motif containing 37)
- SREK1 (splicing regulatory glutamic acid and lysine rich protein 1)
- KCTD2 (potassium channel tetramerization domain containing 2)
- VPS4A (vacuolar protein sorting 4 homolog A)
- DCTN5 (dynactin subunit 5)
- IGSF3 (immunoglobulin superfamily member 3)
- CAND1 (cullin associated and neddylation dissociated 1)
- CAB39 (calcium binding protein 39)

Weak evidence from PAR-CLIP, PMID 26701625 (6):
CDKN1A COL18A1 GPR61 LMNB2 MED16 ZNF623

Weak evidence from PAR-CLIP, PMID 27292025 (5):
SLC24A4 PLA2G4A CRPPA GSTO1 KLHL27

microRNA: hsa-miR-7157-5p
